Cxcl3: innate immunity interactions
Curated in InnateDB. Organism: Mus musculus.

- Cleavage reaction involving Cxcl3 and MMP12 (protein cleavage; MMP12 as enzyme, Cxcl3 as enzyme target). protease assay, PMID 18660381
- Cleavage reaction involving Mmp12 and Cxcl3 (protein cleavage; Mmp12 as enzyme, Cxcl3 as enzyme target). protease assay, PMID 18660381